Caption: Syringolin Gene Cluster and Biosynthetic Pathway
Paper: Enzymatic Timing and Tailoring of Macrolactamization in Syringolin Biosynthesis. William M. Wuest, et al. Org Lett. ;13(17):4518-4521. PMC3163001, F1
Pathway figure: Syringolin Gene Cluster and Biosynthetic Pathway
